Subunit: GLRX5
Organism: Homo sapiens

Complexes listed under this subunit:
1. GLRX5 x4 [PDB; PDB:2wul]
2. Mitochondrial BOLA3-GLRX5 iron-sulfur cluster assembly complex: BOLA3, GLRX5 [ComplexPortal; PMID 27532772, 14755292, 32910989, 22746225]
3. Mitochondrial BOLA1-GLRX5 iron-sulfur cluster assembly complex: GLRX5, BOLA1 [ComplexPortal, hu.MAP3; PMID 27532772, 14755292, 32910989, 22746225]